Fecosterol (cpd02755) in ModelSEED biochemistry

formula C28H46O, charge 0, mass 398.0; SMILES C=C(CC[C@@H](C)[C@H]1CC[C@H]2C3=C(CC[C@]12C)[C@@]1(C)CC[C@H](O)C[C@@H]1CC3)C(C)C; InChIKey SLQKYSPHBZMASJ-QKPORZECSA-N

Synonyms: 24-Methylene-5alpha-cholest-8-en-3beta-ol; 24-methylene-5alpha-cholest-8-en-3beta-ol; 24-methylene-cholest-8-en-3beta-ol; 24-methylidene-5alpha-cholest-8-en-3beta-ol; 5alpha-ergosta-8,24(28)-dien-3beta-ol; delta-8(24),28-Ergostadienol

KEGG C04525; MetaCyc FECOSTEROL; ChEBI 17038; BiGG fecost

Formed in:
- Fecosterol [outside] <=> Fecosterol [inside] (rxn12862)
- H2O + 0.01 fecosterol ester, yeast-specific <=> H+ + 0.02 Palmitate + 0.03 ocdca + 0.01 Fecosterol + 0.015 Myristic acid + 0.655 hexadecenoate + 0.01 hexacosanoate + 0.27 octadecenoate (rxn13288)
Consumed in:
- S-Adenosyl-homocysteine + H+ + Fecosterol => S-Adenosyl-L-methionine + Zymosterol (rxn03063, EC 2.1.1.41)
- Fecosterol <=> Episterol (rxn07328)
- 0.005603 Ergosterol + 3.2e-05 Lanosterol + 0.000114 Fecosterol + 1.5e-05 Zymosterol + 0.000125 5,7,22,24(28)-Ergostatetraenol + 0.000373 ps_BS + 0.000697 Phosphatidylethanolamine + 0.002884 Lecithin + 0.000781 Triglyceride + 0.001531 1-Phosphatidyl-myo-inositol + 9.6e-05 Episterol + 5.6e-05 4,4-dimethylzymosterol + 0.000812 ergosterol-ester + 6.6e-05 inositol-mannose-P-inositol-P-D-ceramide + 0.000351 inositol-mannose-P-inositol-P-P-ceramide + 0.000206 acyl-acid <=> lipids (rxn12877)
- 0.005155 Ergosterol + 7.4e-05 Lanosterol + 6.8e-05 Fecosterol + 1.5e-05 Zymosterol + 0.000167 5,7,22,24(28)-Ergostatetraenol + 0.000302 ps_BS + 8.3e-05 Phosphatidylethanolamine + 0.00166 Lecithin + 0.003618 Triglyceride + 0.001656 1-Phosphatidyl-myo-inositol + 6.2e-05 Episterol + 4.6e-05 4,4-dimethylzymosterol + 0.004632 ergosterol-ester + 9e-06 inositol-mannose-P-inositol-P-D-ceramide + 7.5e-05 inositol-mannose-P-inositol-P-P-ceramide + 0.000723 acyl-acid <=> lipids (rxn13038)
- 0.02 Palmitoyl-CoA + 0.03 strcoa + 0.015 Myristoyl-CoA + 0.01 Fecosterol + 0.655 Hexadecenoyl-CoA + 0.01 Hexacosanoyl-CoA + 0.27 Octadecenoyl-CoA <=> CoA + 0.935 H+ + 0.01 fecosterol ester, yeast-specific (rxn13287)